Organism: Enterobacter sp. (strain 638)

Member: Gamma-aminobutyraldehyde dehydrogenase, gene patD (Ent638_2124), UniProt A4WAR9, EC 1.2.1.19, 1.2.1.-
  4-aminobutanal + NAD(+) + H2O => 4-aminobutanoate + NADH + 2 H(+) [RHEA:19105]
  5-aminopentanal + NAD(+) + H2O => 5-aminopentanoate + NADH + 2 H(+) [RHEA:61632]
  Evidence for the pathway: by sequence model

Pathway: Amino-acid degradation in Enterobacter sp. (strain 638).
